EC 3.4.21.83: Oligopeptidase B (BRENDA) (part 5 of 6)
Reaction: Hydrolysis of -Arg-/-, -Lys-/- bonds in oligopeptides, even when P1' residue is proline
Purification in Escherichia coli: HB101 gene cloned and expressed in JM83 [Kanatani 1991]; by affinity chromatography and separation of enzyme species A and B [Pacaud 1976]; recombinant [Yan 2006]
Application in Escherichia coli: medicine (involved in host cell invasion, important target for drug design) [Juhasz 2002]
Names used in Escherichia coli: OpdB [Yan 2006]; oligopeptidase B [Coetzer 2008]; Opd B [Coetzer 2008]; Protease II [Coetzer 2008]

Protein in Trypanosoma evansi: opdB (Q6QDP1) [Morty 2005b]
Natural substrates and products in Trypanosoma evansi: Atrial natriuretic factor + H2O -> ? (cleavage at four sites: Arg3-Arg4, Arg4-/-Ser5, Arg11-/-Ile12, and Arg27-Tyr28, thereby abrogating smooth muscle relaxant and prohypotensive properties of atrial natriuretic factor. The in vitro half-life of atrial natriuretic factor in rat plasma is reduced 300fold in plasma from Trypanosoma evansi infected rodents, which contain high levels of OpdB activity. Oligopeptidase B plays a role in peptide hormone dysregulation in trypanosomiasis, specifically in generating the depressed plasma levels of atrial natriuretic factor in mammals infected with trypanosoma evansi) [Morty 2005b]
Substrates and products in Trypanosoma evansi: 3-(2-furyl)acryloyl-Tyr-Lys-Arg + H2O -> 3-(2-furyl)acryloyl-Tyr-Lys + Arg [Morty 2005b]; Ala-Phe-Lys-7-amido-4-methylcoumarin + H2O -> ? [Morty 2005b]; Arg-7-amido-4-methylcoumarin + H2O -> ? [Morty 2005b]; Arg-Arg-2-naphthylamide + H2O -> ? [Morty 2005b]; Arg-Arg-Arg-OH + H2O -> Arg-Arg + Arg [Morty 2005b]; Atrial natriuretic factor + H2O -> ? (cleavage at four sites: Arg3-Arg4, Arg4-/-Ser5, Arg11-/-Ile12, and Arg27-Tyr28, thereby abrogating smooth muscle relaxant and prohypotensive properties of atrial natriuretic factor) [Morty 2005b]; benzyloxycarbonyl-Arg-7-amido-4-methylcoumarin + H2O -> ? [Morty 2005b]; benzyloxycarbonyl-Arg-Arg-7-amido-4-methylcoumarin + H2O -> ? [Morty 2005b]; benzyloxycarbonyl-Gly-Gly-Arg-7-amido-4-methylcoumarin + H2O -> ? [Morty 2005b]; benzyloxycarbonyl-Phe-Arg-Arg-7-amido-4-methylcoumarin + H2O -> ? [Morty 2005b]; Gly-Arg-2-naphthylamide + H2O -> ? [Morty 2005b]; Gly-Gly-Lys-Arg + H2O -> Gly-Gly-Lys-Arg + Arg [Morty 2005b]; Phe-Arg-2-naphthylamide + H2O -> ? [Morty 2005b]; Phe-Arg-Arg + H2O -> Phe-Arg + Arg [Morty 2005b]; tert-butyloxycarbonyl-Ala-Arg-Arg-7-amido-4-methylcoumarin + H2O -> ? [Morty 2005b]; tert-butyloxycarbonyl-Ala-Gly-Pro-Arg-7-amido-4-methylcoumarin + H2O -> ? [Morty 2005b]; tert-butyloxycarbonyl-Gly-Arg-Arg-7-amido-4-methylcoumarin + H2O -> ? [Morty 2005b]; tert-butyloxycarbonyl-Gly-Lys-Arg-7-amido-4-methylcoumarin + H2O -> ? [Morty 2005b]; tert-butyloxycarbonyl-Leu-Arg-Arg-7-amido-4-methylcoumarin + H2O -> ? [Morty 2005b]; tert-butyloxycarbonyl-Leu-Gly-Arg-7-amido-4-methylcoumarin + H2O -> ? [Morty 2005b]; tert-butyloxycarbonyl-Leu-Lys-Arg-7-amido-4-methylcoumarin + H2O -> ? [Morty 2005b]; tert-butyloxycarbonyl-Val-Gly-Arg-7-amido-4-methylcoumarin + H2O -> ? [Morty 2005b]; tert-butyloxycarbonyl-Val-Leu-Lys-7-amido-4-methylcoumarin + H2O -> ? [Morty 2005b]; tert-butyloxycarbonyl-Val-Pro-Arg-7-amido-4-methylcoumarin + H2O -> ? [Morty 2005b]; Val-Lys-Arg-Arg + H2O -> Val-Lys-Arg + Arg [Morty 2005b]
Inhibitors (-) in Trypanosoma evansi: 3,4-dichloroisocoumarin (irreversible) [Morty 2005b]; 4-(2-aminoethyl)benzenesulfonyl fluoride (irreversible) [Morty 2005b]; agmatine (reversible) [Morty 2005b]; antipain (reversible) [Morty 2005b]; benzamidine (reversible) [Morty 2005b]; leupeptin (reversible) [Morty 2005b]; phenylmethanesulfonyl fluoride (irreversible) [Morty 2005b]
Ki in Trypanosoma evansi: 0.001 mM for antipain (pH 8.0, 37°C, recombinant enzyme) [Morty 2005b]; 0.002 mM for antipain (pH 8.0, 37°C, native enzyme) [Morty 2005b]; 0.021 mM for leupeptin (pH 8.0, 37°C, native enzyme) [Morty 2005b]; 0.029 mM for leupeptin (pH 8.0, 37°C, recombinant enzyme) [Morty 2005b]; 0.188 mM for agmatine (pH 8.0, 37°C, native enzyme) [Morty 2005b]; 0.207 mM for agmatine (pH 8.0, 37°C, recombinant enzyme) [Morty 2005b]; 0.218 mM for benzamidine (pH 8.0, 37°C, native enzyme) [Morty 2005b]; 0.254 mM for benzamidine (pH 8.0, 37°C, recombinant enzyme) [Morty 2005b]
KM in Trypanosoma evansi: 0.0002 mM for benzyloxycarbonyl-Arg-Arg-7-amido-4-methylcoumarin (pH 8.0, 37°C, recombinant enzyme) [Morty 2005b]; 0.0002 mM for benzyloxycarbonyl-Arg-Arg-7-amido-4-methylcoumarin (pH 8.0, 37°C, native enzyme) [Morty 2005b]; 0.0002 mM for Val-Lys-Arg-Arg (pH 8.0, 37°C, native enzyme) [Morty 2005b]; 0.0003 mM for Val-Lys-Arg-Arg (pH 8.0, 37°C, recombinant enzyme) [Morty 2005b]; 0.0006 mM for Arg-Arg-Arg (pH 8.0, 37°C, native enzyme) [Morty 2005b]; 0.0008 mM for tert-butyloxycarbonyl-Leu-Arg-Arg-7-amido-4-methylcoumarin (pH 8.0, 37°C, native enzyme) [Morty 2005b]; 0.001 mM for tert-butyloxycarbonyl-Leu-Arg-Arg-7-amido-4-methylcoumarin (pH 8.0, 37°C, recombinant enzyme) [Morty 2005b]; 0.001 mM for tert-butyloxycarbonyl-Leu-Lys-Arg-7-amido-4-methylcoumarin (pH 8.0, 37°C, native enzyme) [Morty 2005b]; 0.0011 mM for tert-butyloxycarbonyl-Leu-Lys-Arg-7-amido-4-methylcoumarin (pH 8.0, 37°C, recombinant enzyme) [Morty 2005b]; 0.0011 mM for Arg-Arg-Arg (pH 8.0, 37°C, recombinant enzyme) [Morty 2005b]; 0.0011 mM for 3-(2-furyl)acryloyl-Tyr-Lys-Arg (pH 8.0, 37°C, native enzyme) [Morty 2005b]; 0.0012 mM for tert-butyloxycarbonyl-Leu-Gly-Arg-7-amido-4-methylcoumarin (pH 8.0, 37°C, recombinant enzyme) [Morty 2005b]; 0.0012 mM for tert-butyloxycarbonyl-Gly-Lys-Arg-7-amido-4-methylcoumarin (pH 8.0, 37°C, recombinant enzyme) [Morty 2005b]; 0.0013 mM for tert-butyloxycarbonyl-Gly-Arg-Arg-7-amido-4-methylcoumarin (pH 8.0, 37°C, native enzyme) [Morty 2005b]; 0.0013 mM for tert-butyloxycarbonyl-Leu-Gly-Arg-7-amido-4-methylcoumarin (pH 8.0, 37°C, native enzyme) [Morty 2005b]; 0.0016 mM for Gly-Gly-Lys-Arg (pH 8.0, 37°C, native enzyme) [Morty 2005b]; 0.0017 mM for tert-butyloxycarbonyl-Ala-Arg-Arg-7-amido-4-methylcoumarin (pH 8.0, 37°C, native enzyme) [Morty 2005b]; 0.0019 mM for 3-(2-furyl)acryloyl-Tyr-Lys-Arg (pH 8.0, 37°C, recombinant enzyme) [Morty 2005b]; 0.0019 mM for tert-butyloxycarbonyl-Gly-Lys-Arg-7-amido-4-methylcoumarin (pH 8.0, 37°C, native enzyme) [Morty 2005b]; 0.002 mM for Arg-Arg-2-naphthylamide (pH 8.0, 37°C, recombinant enzyme) [Morty 2005b]; 0.0021 mM for tert-butyloxycarbonyl-Val-Gly-Arg-7-amido-4-methylcoumarin (pH 8.0, 37°C, recombinant enzyme) [Morty 2005b]; 0.0021 mM for tert-butyloxycarbonyl-Gly-Arg-Arg-7-amido-4-methylcoumarin (pH 8.0, 37°C, recombinant enzyme) [Morty 2005b]; 0.0021 mM for tert-butyloxycarbonyl-Ala-Arg-Arg-7-amido-4-methylcoumarin (pH 8.0, 37°C, recombinant enzyme) [Morty 2005b]; 0.0022 mM for Gly-Gly-Lys-Arg (pH 8.0, 37°C, recombinant enzyme) [Morty 2005b]
KM in Trypanosoma evansi: 0.0023 mM for benzyloxycarbonyl-Phe-Arg-Arg-7-amido-4-methylcoumarin (pH 8.0, 37°C, native enzyme) [Morty 2005b]; 0.0024 mM for Arg-Arg-2-naphthylamide (pH 8.0, 37°C, native enzyme) [Morty 2005b]; 0.0027 mM for Phe-Arg-Arg (pH 8.0, 37°C, native enzyme) [Morty 2005b]; 0.0029 mM for benzyloxycarbonyl-Gly-Gly-Arg-7-amido-4-methylcoumarin (pH 8.0, 37°C, native enzyme) [Morty 2005b]; 0.003 mM for benzyloxycarbonyl-Arg-7-amido-4-methylcoumarin (pH 8.0, 37°C, recombinant enzyme) [Morty 2005b]; 0.003 mM for benzyloxycarbonyl-Phe-Arg-Arg-7-amido-4-methylcoumarin (pH 8.0, 37°C, recombinant enzyme) [Morty 2005b]; 0.003 mM for Phe-Arg-Arg (pH 8.0, 37°C, recombinant enzyme) [Morty 2005b]; 0.003 mM for tert-butyloxycarbonyl-Val-Leu-Lys-7-amido-4-methylcoumarin (pH 8.0, 37°C, native enzyme) [Morty 2005b]; 0.003 mM for tert-butyloxycarbonyl-Val-Gly-Arg-7-amido-4-methylcoumarin (pH 8.0, 37°C, native enzyme) [Morty 2005b]; 0.0033 mM for benzyloxycarbonyl-Gly-Gly-Arg-7-amido-4-methylcoumarin (pH 8.0, 37°C, recombinant enzyme) [Morty 2005b]; 0.0038 mM for Phe-Arg-2-naphthylamide (pH 8.0, 37°C, native enzyme) [Morty 2005b]; 0.004 mM for benzyloxycarbonyl-Arg-7-amido-4-methylcoumarin (pH 8.0, 37°C, native enzyme) [Morty 2005b]; 0.0044 mM for tert-butyloxycarbonyl-Val-Leu-Lys-7-amido-4-methylcoumarin (pH 8.0, 37°C, recombinant enzyme) [Morty 2005b]; 0.0044 mM for Ala-Phe-Lys-7-amido-4-methylcoumarin (pH 8.0, 37°C, native enzyme) [Morty 2005b]; 0.0047 mM for Gly-Arg-2-naphthylamide (pH 8.0, 37°C, recombinant enzyme) [Morty 2005b]; 0.0048 mM for Gly-Arg-2-naphthylamide (pH 8.0, 37°C, native enzyme) [Morty 2005b]; 0.0049 mM for Phe-Arg-2-naphthylamide (pH 8.0, 37°C, recombinant enzyme) [Morty 2005b]; 0.005 mM for Ala-Phe-Lys-7-amido-4-methylcoumarin (pH 8.0, 37°C, recombinant enzyme) [Morty 2005b]; 0.0102 mM for tert-butyloxycarbonyl-Ala-Gly-Pro-Arg-7-amido-4-methylcoumarin (pH 8.0, 37°C, recombinant enzyme) [Morty 2005b]; 0.0122 mM for tert-butyloxycarbonyl-Val-Pro-Arg-7-amido-4-methylcoumarin (pH 8.0, 37°C, native enzyme) [Morty 2005b]; 0.0135 mM for tert-butyloxycarbonyl-Ala-Gly-Pro-Arg-7-amido-4-methylcoumarin (pH 8.0, 37°C, native enzyme) [Morty 2005b]; 0.0143 mM for tert-butyloxycarbonyl-Val-Pro-Arg-7-amido-4-methylcoumarin (pH 8.0, 37°C, recombinant enzyme) [Morty 2005b]; 0.04 mM for Arg-7-amido-4-methylcoumarin (pH 8.0, 37°C, native enzyme) [Morty 2005b]; 0.048 mM for Arg-7-amido-4-methylcoumarin (pH 8.0, 37°C, recombinant enzyme) [Morty 2005b]
kcat in Trypanosoma evansi: 1 s-1 for Arg-7-amido-4-methylcoumarin (pH 8.0, 37°C, native enzyme) [Morty 2005b]; 2 s-1 for Arg-7-amido-4-methylcoumarin (pH 8.0, 37°C, recombinant enzyme) [Morty 2005b]; 8 s-1 for tert-butyloxycarbonyl-Val-Pro-Arg-7-amido-4-methylcoumarin (pH 8.0, 37°C, native enzyme) [Morty 2005b]; 9 s-1 for tert-butyloxycarbonyl-Ala-Gly-Pro-Arg-7-amido-4-methylcoumarin (pH 8.0, 37°C, recombinant enzyme) [Morty 2005b]; 11 s-1 for Gly-Arg-2-naphthylamide (pH 8.0, 37°C, recombinant enzyme) [Morty 2005b]; 12 s-1 for Gly-Arg-2-naphthylamide (pH 8.0, 37°C, native enzyme) [Morty 2005b]; 12 s-1 for tert-butyloxycarbonyl-Ala-Gly-Pro-Arg-7-amido-4-methylcoumarin (pH 8.0, 37°C, native enzyme) [Morty 2005b]; 12 s-1 for tert-butyloxycarbonyl-Val-Pro-Arg-7-amido-4-methylcoumarin (pH 8.0, 37°C, recombinant enzyme) [Morty 2005b]; 12 s-1 for 3-(2-furyl)acryloyl-Tyr-Lys-Arg (pH 8.0, 37°C, recombinant enzyme) [Morty 2005b]; 16 s-1 for Phe-Arg-Arg (pH 8.0, 37°C, recombinant enzyme) [Morty 2005b]; 17 s-1 for benzyloxycarbonyl-Arg-7-amido-4-methylcoumarin (pH 8.0, 37°C, native enzyme) [Morty 2005b]; 17 s-1 for Phe-Arg-2-naphthylamide (pH 8.0, 37°C, recombinant enzyme) [Morty 2005b]; 18 s-1 for tert-butyloxycarbonyl-Val-Leu-Lys-7-amido-4-methylcoumarin (pH 8.0, 37°C, native enzyme) [Morty 2005b]; 18 s-1 for Phe-Arg-2-naphthylamide (pH 8.0, 37°C, native enzyme) [Morty 2005b]; 18 s-1 for 3-(2-furyl)acryloyl-Tyr-Lys-Arg (pH 8.0, 37°C, native enzyme) [Morty 2005b]; 21 s-1 for Phe-Arg-Arg (pH 8.0, 37°C, native enzyme) [Morty 2005b]; 21 s-1 for Arg-Arg-2-naphthylamide (pH 8.0, 37°C, recombinant enzyme) [Morty 2005b]; 22 s-1 for tert-butyloxycarbonyl-Val-Leu-Lys-7-amido-4-methylcoumarin (pH 8.0, 37°C, recombinant enzyme) [Morty 2005b]; 23 s-1 for Ala-Phe-Lys-7-amido-4-methylcoumarin (pH 8.0, 37°C, native enzyme) [Morty 2005b]; 26 s-1 for benzyloxycarbonyl-Arg-7-amido-4-methylcoumarin (pH 8.0, 37°C, recombinant enzyme) [Morty 2005b]; 29 s-1 for Arg-Arg-Arg (pH 8.0, 37°C, recombinant enzyme) [Morty 2005b]; 30 s-1 for Arg-Arg-2-naphthylamide (pH 8.0, 37°C, native enzyme) [Morty 2005b]; 33 s-1 for benzyloxycarbonyl-Gly-Gly-Arg-7-amido-4-methylcoumarin (pH 8.0, 37°C,recombinant enzyme) [Morty 2005b]; 34 s-1 for Ala-Phe-Lys-7-amido-4-methylcoumarin (pH 8.0, 37°C, recombinant enzyme) [Morty 2005b]; 38 s-1 for Arg-Arg-Arg (pH 8.0, 37°C, native enzyme) [Morty 2005b]; 38 s-1 for Val-Lys-Arg-Arg (pH 8.0, 37°C, recombinant enzyme) [Morty 2005b]; 40 s-1 for Gly-Gly-Lys-Arg (pH 8.0, 37°C, recombinant enzyme) [Morty 2005b]
kcat in Trypanosoma evansi: 44 s-1 for Val-Lys-Arg-Arg (pH 8.0, 37°C, native enzyme) [Morty 2005b]; 48 s-1 for benzyloxycarbonyl-Gly-Gly-Arg-7-amido-4-methylcoumarin (pH 8.0, 37°C, native enzyme) [Morty 2005b]; 54 s-1 for Gly-Gly-Lys-Arg (pH 8.0, 37°C, native enzyme) [Morty 2005b]; 55 s-1 for tert-butyloxycarbonyl-Gly-Lys-Arg-7-amido-4-methylcoumarin (pH 8.0, 37°C,recombinant enzyme) [Morty 2005b]; 57 s-1 for tert-butyloxycarbonyl-Leu-Gly-Arg-7-amido-4-methylcoumarin (pH 8.0, 37°C, native enzyme) [Morty 2005b]; 58 s-1 for tert-butyloxycarbonyl-Val-Gly-Arg-7-amido-4-methylcoumarin (pH 8.0, 37°C, recombinant enzyme) [Morty 2005b]; 59 s-1 for benzyloxycarbonyl-Phe-Arg-Arg-7-amido-4-methylcoumarin (pH 8.0, 37°C, native enzyme) [Morty 2005b]; 59 s-1 for benzyloxycarbonyl-Arg-Arg-7-amido-4-methylcoumarin (pH 8.0, 37°C, recombinant enzyme) [Morty 2005b]; 64 s-1 for benzyloxycarbonyl-Arg-Arg-7-amido-4-methylcoumarin (pH 8.0, 37°C, native enzyme) [Morty 2005b]; 64 s-1 for tert-butyloxycarbonyl-Val-Gly-Arg-7-amido-4-methylcoumarin (pH 8.0, 37°C, native enzyme) [Morty 2005b]; 74 s-1 for tert-butyloxycarbonyl-Leu-Gly-Arg-7-amido-4-methylcoumarin (pH 8.0, 37°C, recombinant enzyme) [Morty 2005b]; 76 s-1 for tert-butyloxycarbonyl-Gly-Lys-Arg-7-amido-4-methylcoumarin (pH 8.0, 37°C, native enzyme) [Morty 2005b]; 77 s-1 for benzyloxycarbonyl-Phe-Arg-Arg-7-amido-4-methylcoumarin (pH 8.0, 37°C, recombinant enzyme) [Morty 2005b]; 81 s-1 for tert-butyloxycarbonyl-Gly-Arg-Arg-7-amido-4-methylcoumarin (pH 8.0, 37°C, native enzyme) [Morty 2005b]; 94 s-1 for tert-butyloxycarbonyl-Leu-Lys-Arg-7-amido-4-methylcoumarin (pH 8.0, 37°C, native enzyme) [Morty 2005b]; 101 s-1 for tert-butyloxycarbonyl-Gly-Arg-Arg-7-amido-4-methylcoumarin (pH 8.0, 37°C, recombinant enzyme) [Morty 2005b]; 102 s-1 for tert-butyloxycarbonyl-Ala-Arg-Arg-7-amido-4-methylcoumarin (pH 8.0, 37°C, native enzyme) [Morty 2005b]; 108 s-1 for tert-butyloxycarbonyl-Leu-Arg-Arg-7-amido-4-methylcoumarin (pH 8.0, 37°C, native enzyme) [Morty 2005b]; 122 s-1 for tert-butyloxycarbonyl-Ala-Arg-Arg-7-amido-4-methylcoumarin (pH 8.0, 37°C, ecombinant mutant enzyme S563A) [Morty 2005b]; 132 s-1 for tert-butyloxycarbonyl-Leu-Lys-Arg-7-amido-4-methylcoumarin (pH 8.0, 37°C, recombinant enzyme) [Morty 2005b]; 154 s-1 for tert-butyloxycarbonyl-Leu-Arg-Arg-7-amido-4-methylcoumarin (pH 8.0, 37°C, recombinant enzyme) [Morty 2005b]
Specific activity in Trypanosoma evansi: 0.017 µmol/min/mg [Morty 2005b]
Source tissue in Trypanosoma evansi: Trypanosoma evansi releases oligopeptidase B into the plasma of infected hosts [Morty 2005b]
Variants in Trypanosoma evansi: S563A (catalytically inactive OpdB variant, no activity with benzyloxycarbonyl-Arg-Arg-7-amido-4-methylcoumarin and tert-butyloxycarbonyl-Leu-Arg-Arg-7-amido-4-methylcoumarin) [Morty 2005b]
pH optimum in Trypanosoma evansi: 8.5 (hydrolysis of benzyloxycarbonyl-Arg-Arg-7-amido-4-methylcoumarin) [Morty 2005b]
pH range in Trypanosoma evansi: 7-10.5 (pH 7.0: about 50% of maximal activity, pH 10.5: about 50% of maximal activity, hydrolysis of benzyloxycarbonyl-Arg-Arg-7-amido-4-methylcoumarin) [Morty 2005b]
Names used in Trypanosoma evansi: OpdB [Morty 2005b]

Protein in Salmonella enterica: A0A0H3NCA6 (serovar typhimurium, virulent wild-type strain SL1344) [Morty 2002]; studied in [Coetzer 2008]
Substrates and products in Salmonella enterica: benzyloxycarbonyl-Arg-4-methylcoumarin 7-amide + H2O -> ? [Morty 2002]; benzyloxycarbonyl-Arg-Arg-4-methylcoumarin 7-amide + H2O -> ? [Morty 2002]; benzyloxycarbonyl-Gly-Arg-4-methylcoumarin 7-amide + H2O -> ? [Morty 2002]; benzyloxycarbonyl-Gly-Gly-Arg-4-methylcoumarin 7-amide + H2O -> ? [Morty 2002]; benzyloxycarbonyl-Lys-4-methylcoumarin 7-amide + H2O -> ? [Morty 2002]; benzyloxycarbonyl-Phe-Arg-4-methylcoumarin 7-amide + H2O -> ? [Morty 2002]; benzyloxycarbonyl-Val-Arg-4-methylcoumarin 7-amide + H2O -> ? [Morty 2002]; Boc-Gln-Gly-Arg-4-methylcoumarin 7-amide + H2O -> ? [Morty 2002]; Boc-Gly-Arg-Arg-4-methylcoumarin 7-amide + H2O -> Boc-Gly-Arg-Arg + 7-amino-4-methylcoumarin [Morty 2002]; Boc-Gly-Lys-Arg-4-methylcoumarin 7-amide + H2O -> Boc-Gly-Lys-Arg + 7-amino-4-methylcoumarin [Morty 2002]; Boc-Leu-Arg-Arg-4-methylcoumarin 7-amide + H2O -> ? [Morty 2002]; Boc-Leu-Gly-Arg-4-methylcoumarin 7-amide + H2O -> ? [Morty 2002]; Boc-Leu-Gly-Lys-4-methylcoumarin 7-amide + H2O -> ? [Morty 2002]; Boc-Leu-Lys-Arg-4-methylcoumarin 7-amide + H2O -> ? [Morty 2002]; Boc-Leu-Thr-Arg-4-methylcoumarin 7-amide + H2O -> ? [Morty 2002]; histone + H2O -> ? (human histones H1, H2A, H3 and H4, restricted proteolysis) [Morty 2002]; exhibits amidolytic activity exclusively against substrates with basic residues in P1, no activity is observed against H-Arg-4-methylcoumarin 7-amide, H-Leu-4-methylcoumarin 7-amide, H-Lys-4-methylcoumarin 7-amide, benzyloxycarbonyl-Leu-Leu-Glu-beta-nitroanilide, benzyloxycarbonyl-Gly-Gly-Leu-p-nitroanilide, benzyloxycarbonyl-Ala-Ala-Phe-4-methylcoumarin 7-amide, Suc-Ile-Ala-4-methylcoumarin 7-amide, Suc-Gly-Pro-4-methylcoumarin 7-amide, Ac-Tyr-Val-Ala-Asp-p-nitroanilide, Suc-Ala-Ala-Pro-Phe-4-methylcoumarin 7-amide [Morty 2002]; Tos-Gly-Pro-Arg-4-methylcoumarin 7-amide + H2O -> ? [Morty 2002]; Tos-Gly-Pro-Lys-4-methylcoumarin 7-amide + H2O -> ? [Morty 2002]
Inhibitors (-) in Salmonella enterica: 3,4-dichloroisocoumarin (irreversible inhibition) [Morty 2002]; 4-(2-aminoethyl)benzenesulfonyl fluoride (irreversible inhibition) [Morty 2002]; antipain (reversible inhibition) [Morty 2002]; benzamidine (reversible inhibition) [Morty 2002]; leupeptin (reversible inhibition) [Morty 2002]; no inhibition of wild-type enzyme with iodoacetamide, iodoacetate, N-ethylmaleimide, EDTA, EGTA, bestatin,amastatin, arphamenine A, elastinal, dynorphin A or dynorphin B [Morty 2002]; p-aminobenzamidine (reversible inhibition) [Morty 2002]; phenylmethane sulfonyl fluoride (irreversible inhibition) [Morty 2002]
Ki in Salmonella enterica: 0.0000081 mM for antipain (pH 8.0, 37°C) [Morty 2002]; 0.0004 mM for leupeptin (pH 8.0, 37°C) [Morty 2002]; 0.1171 mM for p-aminobenzamidine (pH 8.0, 37°C) [Morty 2002]; 0.1867 mM for benzamidine (pH 8.0, 37°C) [Morty 2002]
KM in Salmonella enterica: 0.0008 mM for benzyloxycarbonyl-Arg-Arg-4-methylcoumarin 7-amide (pH 8.0, 37°C, wild-type and mutant D567H) [Morty 2002]; 0.00088 mM for benzyloxycarbonyl-Arg-Arg-4-methylcoumarin 7-amide (pH 8.0, 37°C, opdB with polyhistidine affinty tag removed) [Morty 2002]; 0.001 mM for Boc-Leu-Lys-Arg-4-methylcoumarin 7-amide (pH 8.0, 37°C) [Morty 2002]; 0.001 mM for benzyloxycarbonyl-Arg-Arg-4-methylcoumarin 7-amide (pH 8.0, 37°C, mutant E494H, E624H, and D599H) [Morty 2002]; 0.0011 mM for Boc-Leu-Arg-Arg-4-methylcoumarin 7-amide (pH 8.0, 37°C) [Morty 2002]; 0.0011 mM for benzyloxycarbonyl-Arg-Arg-4-methylcoumarin 7-amide (pH 8.0, 37°C, mutant D638Q) [Morty 2002]; 0.0019 mM for Boc-Gly-Arg-Arg-4-methylcoumarin 7-amide (pH 8.0, 37°C) [Morty 2002]; 0.0019 mM for Boc-Gly-Lys-Arg-4-methylcoumarin 7-amide (pH 8.0, 37°C) [Morty 2002]; 0.002 mM for benzyloxycarbonyl-Phe-Arg-4-methylcoumarin 7-amide (pH 8.0, 37°C, mutant D567H) [Morty 2002]; 0.0021 mM for benzyloxycarbonyl-Arg-Arg-4-methylcoumarin 7-amide (pH 8.0, 37°C, mutant D460T) [Morty 2002]; 0.0021 mM for benzyloxycarbonyl-Phe-Arg-4-methylcoumarin 7-amide (pH 8.0, 37°C, wild-type and mutant D599A) [Morty 2002]; 0.0021 mM for benzyloxycarbonyl-Phe-Arg-4-methylcoumarin 7-amide (pH 8.0, 37°C, wild-type and mutant D599H) [Morty 2002]; 0.0022 mM for Boc-Leu-Thr-Arg-4-methylcoumarin 7-amide (pH 8.0, 37°C) [Morty 2002]; 0.0023 mM for benzyloxycarbonyl-Gly-Gly-Arg-4-methylcoumarin 7-amide (pH 8.0, 37°C) [Morty 2002]; 0.0023 mM for benzyloxycarbonyl-Arg-Arg-4-methylcoumarin 7-amide (pH 8.0, 37°C, mutant D462N) [Morty 2002]; 0.0024 mM for Boc-Leu-Gly-Lys-4-methylcoumarin 7-amide (pH 8.0, 37°C) [Morty 2002]; 0.0025 mM for benzyloxycarbonyl-Phe-Arg-4-methylcoumarin 7-amide (pH 8.0, 37°C, mutant E494H) [Morty 2002]; 0.0026 mM for benzyloxycarbonyl-Val-Arg-4-methylcoumarin 7-amide (pH 8.0, 37°C) [Morty 2002]; 0.0026 mM for Boc-Leu-Gly-Arg-4-methylcoumarin 7-amide (pH 8.0, 37°C) [Morty 2002]; 0.0026 mM for benzyloxycarbonyl-Phe-Arg-4-methylcoumarin 7-amide (pH 8.0, 37°C, mutant E624H) [Morty 2002]; 0.0028 mM for Boc-Gln-Gly-Arg-4-methylcoumarin 7-amide (pH 8.0, 37°C) [Morty 2002]; 0.0028 mM for benzyloxycarbonyl-Phe-Arg-4-methylcoumarin 7-amide (pH 8.0, 37°C, mutant D638Q) [Morty 2002]; 0.0029 mM for benzyloxycarbonyl-Phe-Arg-4-methylcoumarin 7-amide (pH 8.0, 37°C, mutant D460T and D460T/D462N) [Morty 2002]; 0.0029 mM for benzyloxycarbonyl-Arg-Arg-4-methylcoumarin 7-amide (pH 8.0, 37°C, mutant D460T/D462N) [Morty 2002]
KM in Salmonella enterica: 0.003 mM for benzyloxycarbonyl-Phe-Arg-4-methylcoumarin 7-amide (pH 8.0, 37°C, mutant D462N) [Morty 2002]; 0.0034 mM for benzyloxycarbonyl-Gly-Arg-4-methylcoumarin 7-amide (pH 8.0, 37°C) [Morty 2002]; 0.004 mM for benzyloxycarbonyl-Arg-4-methylcoumarin 7-amide (pH 8.0, 37°C, mutant D638Q) [Morty 2002]; 0.0044 mM for benzyloxycarbonyl-Arg-4-methylcoumarin 7-amide (pH 8.0, 37°C) [Morty 2002]; 0.0045 mM for benzyloxycarbonyl-Arg-4-methylcoumarin 7-amide (pH 8.0, 37°C, mutant D599H) [Morty 2002]; 0.0045 mM for benzyloxycarbonyl-Arg-Arg-4-methylcoumarin 7-amide (pH 8.0, 37°C, mutant E576A) [Morty 2002]; 0.0046 mM for benzyloxycarbonyl-Arg-4-methylcoumarin 7-amide (pH 8.0, 37°C, mutant D460T and E494H) [Morty 2002]; 0.0047 mM for benzyloxycarbonyl-Arg-4-methylcoumarin 7-amide (pH 8.0, 37°C, mutant D462N) [Morty 2002]; 0.005 mM for benzyloxycarbonyl-Arg-4-methylcoumarin 7-amide (pH 8.0, 37°C, mutant D567H) [Morty 2002]; 0.0051 mM for benzyloxycarbonyl-Arg-4-methylcoumarin 7-amide (pH 8.0, 37°C, opdB with polyhistidine affinty tag removed) [Morty 2002]; 0.0052 mM for benzyloxycarbonyl-Arg-4-methylcoumarin 7-amide (pH 8.0, 37°C, mutant D460T/D462N) [Morty 2002]; 0.0054 mM for benzyloxycarbonyl-Lys-4-methylcoumarin 7-amide (pH 8.0, 37°C) [Morty 2002]; 0.0054 mM for benzyloxycarbonyl-Arg-4-methylcoumarin 7-amide (pH 8.0, 37°C, mutant E624H) [Morty 2002]; 0.0059 mM for benzyloxycarbonyl-Phe-Arg-4-methylcoumarin 7-amide (pH 8.0, 37°C, mutant E578A) [Morty 2002]; 0.0081 mM for Tos-Gly-Pro-Lys-4-methylcoumarin 7-amide (pH 8.0, 37°C) [Morty 2002]; 0.0099 mM for Tos-Gly-Pro-Arg-4-methylcoumarin 7-amide (pH 8.0, 37°C) [Morty 2002]; 0.012 mM for benzyloxycarbonyl-Phe-Arg-4-methylcoumarin 7-amide (pH 8.0, 37°C, mutant E576A) [Morty 2002]; 0.0164 mM for benzyloxycarbonyl-Arg-4-methylcoumarin 7-amide (pH 8.0, 37°C, mutant E578A) [Morty 2002]; 0.0334 mM for benzyloxycarbonyl-Arg-4-methylcoumarin 7-amide (pH 8.0, 37°C, mutant E576A) [Morty 2002]
kcat in Salmonella enterica: 120 s-1 for benzyloxycarbonyl-Arg-4-methylcoumarin 7-amide (pH 8.0, 37°C, mutant E576A) [Morty 2002]; 240 s-1 for benzyloxycarbonyl-Arg-4-methylcoumarin 7-amide (pH 8.0, 37°C, mutant E578A) [Morty 2002]; 420 s-1 for benzyloxycarbonyl-Lys-4-methylcoumarin 7-amide (pH 8.0, 37°C) [Morty 2002]; 420 s-1 for benzyloxycarbonyl-Arg-4-methylcoumarin 7-amide (pH 8.0, 37°C, mutant D460T/D462N) [Morty 2002]; 420 s-1 for benzyloxycarbonyl-Phe-Arg-4-methylcoumarin 7-amide (pH 8.0, 37°C, mutant E576A) [Morty 2002]; 540 s-1 for benzyloxycarbonyl-Arg-Arg-4-methylcoumarin 7-amide (pH 8.0, 37°C, mutant E576A and E578A) [Morty 2002]; 540 s-1 for benzyloxycarbonyl-Phe-Arg-4-methylcoumarin 7-amide (pH 8.0, 37°C, mutant E578A) [Morty 2002]; 540 s-1 for benzyloxycarbonyl-Arg-4-methylcoumarin 7-amide (pH 8.0, 37°C, wild-type, mutant E494H, D599H and D567H) [Morty 2002]; 600 s-1 for benzyloxycarbonyl-Arg-4-methylcoumarin 7-amide (pH 8.0, 37°C, opdB with polyhistidine affinity tag removed, mutant D460T, D462N and E624H) [Morty 2002]; 660 s-1 for benzyloxycarbonyl-Arg-4-methylcoumarin 7-amide (pH 8.0, 37°C, mutant D638Q) [Morty 2002]; 780 s-1 for Tos-Gly-Pro-Arg-4-methylcoumarin 7-amide (pH 8.0, 37°C) [Morty 2002]; 900 s-1 for benzyloxycarbonyl-Val-Arg-4-methylcoumarin 7-amide (pH 8.0, 37°C) [Morty 2002]; 900 s-1 for benzyloxycarbonyl-Gly-Arg-4-methylcoumarin 7-amide (pH 8.0, 37°C) [Morty 2002]; 960 s-1 for Boc-Leu-Gly-Lys-4-methylcoumarin 7-amide (pH 8.0, 37°C) [Morty 2002]; 1020 s-1 for Boc-Gln-Gly-Arg-4-methylcoumarin 7-amide (pH 8.0, 37°C) [Morty 2002]; 1020 s-1 for benzyloxycarbonyl-Phe-Arg-4-methylcoumarin 7-amide (pH 8.0, 37°C, mutant D460T/D462N) [Morty 2002]; 1080 s-1 for Boc-Leu-Thr-Arg-4-methylcoumarin 7-amide (pH 8.0, 37°C) [Morty 2002]; 1080 s-1 for Boc-Leu-Gly-Arg-4-methylcoumarin 7-amide (pH 8.0, 37°C) [Morty 2002]; 1080 s-1 for Tos-Gly-Pro-Lys-4-methylcoumarin 7-amide (pH 8.0, 37°C) [Morty 2002]; 1080 s-1 for benzyloxycarbonyl-Phe-Arg-4-methylcoumarin 7-amide (pH 8.0, 37°C, mutant D460T and E494H) [Morty 2002]; 1080 s-1 for benzyloxycarbonyl-Arg-Arg-4-methylcoumarin 7-amide (pH 8.0, 37°C, mutant D460T/D462N) [Morty 2002]; 1140 s-1 for benzyloxycarbonyl-Phe-Arg-4-methylcoumarin 7-amide (pH 8.0, 37°C, mutant D462N) [Morty 2002]; 1200 s-1 for Boc-Gly-Lys-Arg-4-methylcoumarin 7-amide (pH 8.0, 37°C) [Morty 2002]; 1200 s-1 for benzyloxycarbonyl-Phe-Arg-4-methylcoumarin 7-amide (pH 8.0, 37°C, mutant D599A and D638Q) [Morty 2002]; 1260 s-1 for benzyloxycarbonyl-Phe-Arg-4-methylcoumarin 7-amide (pH 8.0, 37°C) [Morty 2002]
kcat in Salmonella enterica: 1320 s-1 for benzyloxycarbonyl-Arg-Arg-4-methylcoumarin 7-amide (pH 8.0, 37°C, mutant D460T) [Morty 2002]; 1320 s-1 for benzyloxycarbonyl-Phe-Arg-4-methylcoumarin 7-amide (pH 8.0, 37°C, mutant D567H and E624H) [Morty 2002]; 1380 s-1 for Boc-Gly-Arg-Arg-4-methylcoumarin 7-amide (pH 8.0, 37°C) [Morty 2002]; 1380 s-1 for benzyloxycarbonyl-Arg-Arg-4-methylcoumarin 7-amide (pH 8.0, 37°C, mutant D462N) [Morty 2002]; 1500 s-1 for benzyloxycarbonyl-Gly-Gly-Arg-4-methylcoumarin 7-amide (pH 8.0, 37°C) [Morty 2002]; 1560 s-1 for Boc-Leu-Arg-Arg-4-methylcoumarin 7-amide (pH 8.0, 37°C) [Morty 2002]; 1740 s-1 for benzyloxycarbonyl-Arg-Arg-4-methylcoumarin 7-amide (pH 8.0, 37°C wild-type and mutant D567H) [Morty 2002]; 1800 s-1 for benzyloxycarbonyl-Arg-Arg-4-methylcoumarin 7-amide (pH 8.0, 37°C, mutant D599H) [Morty 2002]; 1860 s-1 for benzyloxycarbonyl-Arg-Arg-4-methylcoumarin 7-amide (pH 8.0, 37°C, mutant D638Q) [Morty 2002]; 1980 s-1 for benzyloxycarbonyl-Arg-Arg-4-methylcoumarin 7-amide (pH 8.0, 37°C, mutant E494H and E624H) [Morty 2002]; 2040 s-1 for benzyloxycarbonyl-Arg-Arg-4-methylcoumarin 7-amide (pH 8.0, 37°C, opdB with polyhistidine affinty tag removed) [Morty 2002]
Variants in Salmonella enterica: D460T (site-mutated variant) [Morty 2002]; D460T/D462N (site-mutated variant) [Morty 2002]; D462N (site-mutated variant) [Morty 2002]; D567H (site-mutated variant) [Morty 2002]; D599H (site-mutated variant) [Morty 2002]; D638Q (site-mutated variant) [Morty 2002]; E494H (site-mutated variant) [Morty 2002]; E576A (site-mutated variant) [Morty 2002]; E576A/E578A (site-mutated variant) [Morty 2002]; E576R/E578R (site-mutated variant) [Morty 2002]; E576W/E578T (site-mutated variant) [Morty 2002]; E578A (site-mutated variant) [Morty 2002]; E624H (site-mutated variant) [Morty 2002]
Molecular weight in Salmonella enterica: 78970 Da (predicted from opdB gene open reading frame) [Morty 2002]
Cloning in Salmonella enterica: opdB gene PCR amplified and expressed in Escherichia coli BL21(lambdaDE3) [Morty 2002]
Application in Salmonella enterica: medicine (potential theraputic target in infectious disease) [Morty 2002]
Names used in Salmonella enterica: OpdB [Morty 2002]; oligopeptidase B [Coetzer 2008]; Opd B [Coetzer 2008]; Protease II [Coetzer 2008]

Protein in Rhodococcus erythropolis: studied in [Coetzer 2008]; ptrB (C0ZRJ2) [Mohamed Mustafa 2012]
Substrates and products in Rhodococcus erythropolis: benzoyl-Arg-7-amido-4-methylcoumarin + H2O -> benzoyl-Arg + 7-amino-4-methylcoumarin [Mohamed Mustafa 2012]; benzyloxycarbonyl-Arg-Arg-7-amido-4-methylcoumarin + H2O -> benzyloxycarbonyl-Arg-Arg + 7-amino-4-methylcoumarin [Mohamed Mustafa 2012]; benzyloxycarbonyl-Leu-Arg-7-amido-4-methylcoumarin + H2O -> benzyloxycarbonyl-Leu-Arg + 7-amino-4-methylcoumarin [Mohamed Mustafa 2012]; t-butyloxycarbonyl-Ala-Gly-Pro-Arg-7-amido-4-methylcoumarin + H2O -> t-butyloxycarbonyl-Ala-Gly-Pro-Arg + 7-amino-4-methylcoumarin [Mohamed Mustafa 2012]; t-butyloxycarbonyl-Arg-Val-Arg-Arg-7-amido-4-methylcoumarin + H2O -> t-butyloxycarbonyl-Arg-Val-Arg + 7-amino-4-methylcoumarin [Mohamed Mustafa 2012]; t-butyloxycarbonyl-Gln-Ala-Arg-7-amido-4-methylcoumarin + H2O -> t-butyloxycarbonyl-Gln-Ala-Arg + 7-amino-4-methylcoumarin [Mohamed Mustafa 2012]; t-butyloxycarbonyl-Gln-Arg-Arg-7-amido-4-methylcoumarin + H2O -> t-butyloxycarbonyl-Gln-Arg-Arg + 7-amino-4-methylcoumarin [Mohamed Mustafa 2012]; t-butyloxycarbonyl-Gln-Gly-Arg-7-amido-4-methylcoumarin + H2O -> t-butyloxycarbonyl-Gln-Gly-Arg + 7-amino-4-methylcoumarin [Mohamed Mustafa 2012]; t-butyloxycarbonyl-Glu-Lys-Lys-7-amido-4-methylcoumarin + H2O -> t-butyloxycarbonyl-Glu-Lys-Arg + 7-amino-4-methylcoumarin [Mohamed Mustafa 2012]; t-butyloxycarbonyl-Gly-Arg-Arg-7-amido-4-methylcoumarin + H2O -> t-butyloxycarbonyl-Gly-Arg-Arg + 7-amino-4-methylcoumarin [Mohamed Mustafa 2012]; t-butyloxycarbonyl-Gly-Lys-Arg-7-amido-4-methylcoumarin + H2O -> t-butyloxycarbonyl-Gly-Lys-Arg + 7-amino-4-methylcoumarin [Mohamed Mustafa 2012]; t-butyloxycarbonyl-Val-Leu-Lys-7-amido-4-methylcoumarin + H2O -> t-butyloxycarbonyl-Val-Leu-Arg + 7-amino-4-methylcoumarin [Mohamed Mustafa 2012]
Specific activity in Rhodococcus erythropolis: 42-60 µmol/min/mg (substrate t-butyloxycarbonyl-Gln-Gly-Arg-7-amido-4-methylcoumarin, pH 8.0, 30°C) [Mohamed Mustafa 2012]; 519 µmol/min/mg (substrate t-butyloxycarbonyl-Glu-Lys-Lys-7-amido-4-methylcoumarin, pH 8.0, 30°C) [Mohamed Mustafa 2012]; 645 µmol/min/mg (substrate t-butyloxycarbonyl-Arg-Val-Arg-Arg-7-amido-4-methylcoumarin, pH 8.0, 30°C) [Mohamed Mustafa 2012]; 663 µmol/min/mg (substrate t-butyloxycarbonyl-Gly-Arg-Arg-7-amido-4-methylcoumarin, pH 8.0, 30°C) [Mohamed Mustafa 2012]; 908 µmol/min/mg (substrate benzoyl-Arg-7-amido-4-methylcoumarin, pH 8.0, 30°C) [Mohamed Mustafa 2012]; 1230 µmol/min/mg (substrate t-butyloxycarbonyl-Gly-Lys-Arg-7-amido-4-methylcoumarin, pH 8.0, 30°C) [Mohamed Mustafa 2012]; 1430 µmol/min/mg (substrate benzoyloxycarbonyl-Arg-Arg-7-amido-4-methylcoumarin, pH 8.0, 30°C) [Mohamed Mustafa 2012]; 1850 µmol/min/mg (substrate t-butyloxycarbonyl-Val-Leu-Lys-7-amido-4-methylcoumarin, pH 8.0, 30°C) [Mohamed Mustafa 2012]; 2230 µmol/min/mg (substrate t-butyloxycarbonyl-Gln-Arg-Arg-7-amido-4-methylcoumarin, pH 8.0, 30°C) [Mohamed Mustafa 2012]; 3000 µmol/min/mg (substrate t-butyloxycarbonyl-Gln-Ala-Arg-7-amido-4-methylcoumarin, pH 8.0, 30°C) [Mohamed Mustafa 2012]; 3500 µmol/min/mg (substrate benzyloxycarbonyl-Leu-Arg-7-amido-4-methylcoumarin, pH 8.0, 30°C) [Mohamed Mustafa 2012]; 3690 µmol/min/mg (substrate t-butyloxycarbonyl-Ala-Gly-Pro-Arg-7-amido-4-methylcoumarin, pH 8.0, 30°C) [Mohamed Mustafa 2012]
Temperature optimum in Rhodococcus erythropolis: 20 °C [Mohamed Mustafa 2012]
Cloning in Rhodococcus erythropolis: expression in Escherichia coli [Mohamed Mustafa 2012]
Names used in Rhodococcus erythropolis: oligopeptidase B [Coetzer 2008]; Opd B [Coetzer 2008]; Protease II [Coetzer 2008]

References:
[Kanatani 1991] Kanatani, A.; Masuda, T.; Shimoda, T.; Misoka, F.; Lin, X.S.; Yoshimoto, T.; Tsuru, D. Protease II from Escherichia coli: sequencing and expression of the enzyme gene and characterization of the expressed enzyme (1991), J. Biochem., 110, 315-320.
[Pacaud 1976] Pacaud, M. Purification of protease II from Escherichia coli by affinity chromatography and separation of two enzyme species from cells harvested at late log phase (1976), Eur. J. Biochem., 64, 199-204.
[Juhasz 2002] Juhasz, T.; Szeltner, Z.; Renner, V.; Polgar, L. Role of the oxyanion binding site and subsites S1 and S2 in the catalysis of oligopeptidase B, a novel target for antimicrobial chemotherapy (2002), Biochemistry, 41, 4096-4106.
[Morty 2002] Morty, R.E.; Fueloep, V.; Andrews, N.W. Substrate recognition properties of oligopeptidase B from Salmonella enterica serovar Typhimurium (2002), J. Bacteriol., 184, 3329-3337.
[Morty 2005b] Morty, R.E.; Pelle, R.; Vadasz, I.; Uzcanga, G.L.; Seeger, W.; Bubis, J. Oligopeptidase B from Trypanosoma evansi. A parasite peptidase that inactivates atrial natriuretic factor in the bloodstream of infected hosts (2005), J. Biol. Chem., 280, 10925-10937.
[Yan 2006] Yan, J.B.; Wang, G.Q.; Du, P.; Zhu, D.X.; Wang, M.W.; Jiang, X.Y. High-level expression and purification of Escherichia coli oligopeptidase B (2006), Protein Expr. Purif., 47, 645-650.
[Coetzer 2008] Coetzer, T.H.; Goldring, J.P.; Huson, L.E. Oligopeptidase B: a processing peptidase involved in pathogenesis (2008), Biochimie, 90, 336-344.
[Mohamed Mustafa 2012] Mohamed Mustafa, M.S.; Nakajima, Y.; Oyama, H.; Iwata, N.; Ito, K. Assessment of substrate inhibition of bacterial oligopeptidase B (2012), Biol. Pharm. Bull., 35, 2010-2016.